Pathway figure: KLF9 regulates cAMP signaling pathway genes in HT22 cells
Paper: Krüppel-Like Factors 9 and 13 Block Axon Growth by Transcriptional Repression of Key Components of the cAMP Signaling Pathway. José Ávila-Mendoza, et al. Front Mol Neurosci. 2020;13:602638. PMC7689098, F1
Automatic matches of the figure's words to Homo sapiens gene names (unchecked): TIAM1, VAV2, ARAP3, RHOA, RAP1A, RAF1, AMH, CALM3, FOS, JUN, RHO, BDNF

Caption: KLF9 regulates cAMP signaling pathway genes in HT22 cells. We previously conducted an RNA sequencing experiment in the HT22-TR/TO-Klf9 cell line treated with or without doxycycline for 8 h to induce the Klf9 transgene (). We analyzed differentially regulated genes in the context of the Kyoto Encyclopedia Genes and Genomes signaling pathways. Shown is the core of the cAMP signaling pathway (KEGG:04024) overlayed with differential gene expression values for each gene with a p-value < 0.05. The box shading for each gene represents the direction of change in mRNA levels (Log fold change – Log FC shown in the legend); i.e., boxes with darkest shading indicate the largest decreases in mRNA levels.
